Pathway: L-serine biosynthesis
Organism: Blochmanniella pennsylvanica (strain BPEN)

Class: Amino-acid biosynthesis

Sub-pathway: L-serine from 3-phospho-D-glycerate
Step 2 of 3: Phosphoserine aminotransferase, gene serC (BPEN_394), UniProt Q492S5, EC 2.6.1.52
  O-phospho-L-serine + 2-oxoglutarate = 3-phosphooxypyruvate + L-glutamate [RHEA:14329]
  4-(phosphooxy)-L-threonine + 2-oxoglutarate = (R)-3-hydroxy-2-oxo-4-phosphooxybutanoate + L-glutamate [RHEA:16573]
  Cofactors: pyridoxal 5'-phosphate
  Location: Cytoplasm
  Function: Catalyzes the reversible conversion of 3-phosphohydroxypyruvate to phosphoserine and of 3-hydroxy-2-oxo-4-phosphonooxybutanoate to phosphohydroxythreonine.
  Evidence for the pathway: by sequence model
